Transport (part 9 of 10)

ModelSEED model template for human. Each reaction is followed by the functional roles that bring it into a model.

UDP-4-oxo-6-deoxy-D-glucose [outside] <=> UDP-4-oxo-6-deoxy-D-glucose [inside] (rxn29898; gapfilling)
ADP-ribose 1'',2''-phosphate [outside] <=> ADP-ribose 1'',2''-phosphate [inside] (rxn29899; gapfilling)
dTDPglucose [outside] <=> dTDPglucose [inside] (rxn29900; gapfilling)
dTDP-4-oxo-L-rhamnose [outside] <=> dTDP-4-oxo-L-rhamnose [inside] (rxn29901; gapfilling)
dTDP-rhamnose [outside] <=> dTDP-rhamnose [inside] (rxn29902; gapfilling)
GDP-4-dehydro-D-rhamnose [outside] <=> GDP-4-dehydro-D-rhamnose [inside] (rxn29903; gapfilling)
GDP-glucose [outside] <=> GDP-glucose [inside] (rxn29904; gapfilling)
GDP-L-galactose [outside] <=> GDP-L-galactose [inside] (rxn29905; gapfilling)
GDP-mannose [outside] <=> GDP-mannose [inside] (rxn29906; gapfilling)
UDP-2,3-bis(3-hydroxytetradecanoyl)glucosamine [outside] <=> UDP-2,3-bis(3-hydroxytetradecanoyl)glucosamine [inside] (rxn29907; gapfilling)
UDPgalacturonate [outside] <=> UDPgalacturonate [inside] (rxn29908; gapfilling)
UDP-xylose [outside] <=> UDP-xylose [inside] (rxn29909; gapfilling)
UDP-L-rhamnose [outside] <=> UDP-L-rhamnose [inside] (rxn29912; gapfilling)
UDP-3-O-(beta-hydroxymyristoyl)-N-acetylglucosamine [outside] <=> UDP-3-O-(beta-hydroxymyristoyl)-N-acetylglucosamine [inside] (rxn29914; gapfilling)
Monosaccharides [outside] <=> Monosaccharides [inside] (rxn29916; gapfilling)
Sugar-alcohols [outside] <=> Sugar-alcohols [inside] (rxn29917; gapfilling)
H2O [inside] + ATP [inside] + 2 Calcium [inside] <=> ADP [inside] + Phosphate [inside] + H+ [outside] + 2 Calcium [outside] (rxn30305; gapfilling)
Phosphate [inside] + 2-Phospho-D-glycerate [outside] <=> Phosphate [outside] + 2-Phospho-D-glycerate [inside] (rxn30450; gapfilling)
Phosphate [inside] + 3-Phosphoglycerate [outside] <=> Phosphate [outside] + 3-Phosphoglycerate [inside] (rxn30451; gapfilling)
H2O [inside] + ATP [inside] + Ciliatine [outside] => ADP [inside] + Phosphate [inside] + H+ [inside] + Ciliatine [inside] (rxn30453; gapfilling)
H+ [outside] + Ampicillin [inside] <=> H+ [inside] + Ampicillin [outside] (rxn30455; gapfilling)
H+ [outside] + Chloramphenicol [inside] <=> H+ [inside] + Chloramphenicol [outside] (rxn30460; gapfilling)
Chloramphenicol [outside] <=> Chloramphenicol [inside] (rxn30461; gapfilling)
H+ [outside] + Cefotaxime [inside] <=> H+ [inside] + Cefotaxime [outside] (rxn30464; gapfilling)
Citrate [outside] + Na+ [outside] <=> Citrate [inside] + Na+ [inside] (rxn30467; gapfilling)
H+ [outside] + Ciprofloxacin [inside] <=> H+ [inside] + Ciprofloxacin [outside] (rxn30470; gapfilling)
Ciprofloxacin [outside] <=> Ciprofloxacin [inside] (rxn30471; gapfilling)
H+ [outside] + ddca [outside] <=> H+ [inside] + ddca [inside] (rxn30477; gapfilling)
Formate [inside] + 2 H+ [outside] + Ubiquinone-8 [outside] => CO2 [inside] + H+ [inside] + Ubiquinol-8 [outside] (rxn30480; gapfilling)
CO2 [inside] + H+ [inside] + Menaquinol 8 [outside] => Formate [inside] + 2 H+ [outside] + Menaquinone 8 [outside] (rxn30481; gapfilling)
H+ [outside] + fluoroquinolone deriv [inside] <=> H+ [inside] + fluoroquinolone deriv [outside] (rxn30482; gapfilling)
fluoroquinolone deriv [outside] <=> fluoroquinolone deriv [inside] (rxn30483; gapfilling)
D-Glutamate [outside] + Na+ [outside] <=> D-Glutamate [inside] + Na+ [inside] (rxn30484; gapfilling)
NAD [inside] + 3 H+ [outside] + Menaquinol 8 [inside] => NADH [inside] + 4 H+ [inside] + Menaquinone 8 [inside] (rxn30497; gapfilling)
H+ [inside] + Nitrate [inside] + Menaquinol 8 [outside] => H2O [inside] + Nitrite [inside] + Menaquinone 8 [outside] (rxn30502; gapfilling)
H+ [inside] + Nitrite [inside] + 3 Menaquinol 8 [outside] => 2 H2O [inside] + NH3 [inside] + 3 Menaquinone 8 [outside] (rxn30503; gapfilling)
H+ [inside] + Nitrite [inside] + 3 Ubiquinol-8 [outside] => 2 H2O [inside] + NH3 [inside] + 3 Ubiquinone-8 [outside] (rxn30504; gapfilling)
H+ [outside] + Undecaprenyl diphosphate galactose-rhamnose-mannose-abequose-acetyl [inside] <=> H+ [inside] + Undecaprenyl diphosphate galactose-rhamnose-mannose-abequose-acetyl [outside] (rxn30506; gapfilling)
H+ [outside] + octadecenoate [outside] <=> H+ [inside] + octadecenoate [inside] (rxn30508; gapfilling)
Oxaloacetate [inside] + H+ [outside] + 2 Na+ [inside] => CO2 [inside] + Pyruvate [inside] + 2 Na+ [outside] (rxn30509; gapfilling)
Phosphate [inside] + Phosphoenolpyruvate [outside] <=> Phosphate [outside] + Phosphoenolpyruvate [inside] (rxn30513; gapfilling)
Na+ [outside] + (S,S)-Tartaric acid [outside] <=> Na+ [inside] + (S,S)-Tartaric acid [inside] (rxn30525; gapfilling)
Tartrate [outside] + Na+ [outside] <=> Tartrate [inside] + Na+ [inside] (rxn30526; gapfilling)
H+ [outside] + Tridecanoate [outside] <=> H+ [inside] + Tridecanoate [inside] (rxn30528; gapfilling)
H2S2O3 [inside] + Menaquinol 8 [outside] => H+ [inside] + Sulfite [inside] + H2S [inside] + Menaquinone 8 [outside] (rxn30529; gapfilling)
H2S2O3 [inside] + 2-Demethylmenaquinol 8 [outside] => H+ [inside] + Sulfite [inside] + H2S [inside] + 2-Demethylmenaquinone 8 [outside] (rxn30530; gapfilling)
Trithionate [outside] + Menaquinol 8 [inside] => Sulfite [outside] + H2S2O3 [outside] + Menaquinone 8 [inside] (rxn30531; gapfilling)
Trithionate [inside] + Ubiquinol-8 [outside] <=> Sulfite [inside] + H2S2O3 [inside] + Ubiquinone-8 [outside] (rxn30532; gapfilling)
Tetrathionate [outside] + Menaquinol 8 [inside] => 2 H2S2O3 [outside] + Menaquinone 8 [inside] (rxn30533; gapfilling)
Tetrathionate [inside] + Ubiquinol-8 [outside] <=> 2 H2S2O3 [inside] + Ubiquinone-8 [outside] (rxn30534; gapfilling)
NAD [inside] + CoA [inside] + 2-Oxoglutarate [inside] <=> NADH [inside] + CO2 [outside] + Succinyl-CoA [outside] (rxn30621; gapfilling)
H2O [inside] + Acetyl-CoA [outside] + Oxaloacetate [outside] => CoA [outside] + H+ [outside] + Citrate [outside] (rxn30641; gapfilling)
2 H+ [outside] + Ubiquinol-6 [outside] + 2 Cytochromes-C-Oxidized [outside] <=> 4 H+ [inside] + Q [outside] + 2 Cytochromes-C-Reduced [outside] (rxn30644; gapfilling)
O2 [inside] + 8 H+ [outside] + 4 Cytochromes-C-Reduced [outside] => 2 H2O [inside] + 4 H+ [inside] + 4 Cytochromes-C-Oxidized [outside] (rxn30645; gapfilling)
H2O [inside] + Fumarate [outside] <=> L-Malate [outside] (rxn30674; gapfilling)
NAD [inside] + D-threo-Isocitric acid [inside] => NADH [inside] + CO2 [outside] + 2-Oxoglutarate [inside] (rxn30716; gapfilling)
NAD [inside] + CoA [inside] + Pyruvate [outside] <=> NADH [inside] + CO2 [outside] + Acetyl-CoA [inside] (rxn30753; gapfilling)
ATP [inside] + CoA [outside] + Succinate [outside] => ADP [inside] + Phosphate [inside] + Succinyl-CoA [inside] (rxn31087; gapfilling)
Starch [inside] <=> Starch_biomass [outside] (rxn31111; gapfilling)
hn [outside] <=> hn [inside] (rxn31154; gapfilling)
2-Phospho-D-glycerate [inside] <=> 2-Phospho-D-glycerate [outside] (rxn31165; gapfilling)
alpha-D-Glucose 6-phosphate [inside] <=> alpha-D-Glucose 6-phosphate [outside] (rxn31166; gapfilling)
Glyceraldehyde3-phosphate [inside] <=> Glyceraldehyde3-phosphate [outside] (rxn31167; gapfilling)
3-Phosphoglycerate [inside] <=> 3-Phosphoglycerate [outside] (rxn31169; gapfilling)
NADH [inside] + 3 H+ [inside] + 2 Ascorbate radical [outside] => NAD [inside] + 2 L-Ascorbate [outside] (rxn31204; gapfilling)
H2O2 [inside] + L-Ascorbate [outside] + H+ [inside] => 2 H2O [inside] + Dehydroascorbate [outside] (rxn31205; gapfilling)
alpha-D-Glucose [outside] <=> D-Glucose [inside] (rxn31356; gapfilling)
Starch [inside] <=> Starch [outside] (rxn31357; gapfilling)
Succinyl-CoA [inside] <=> Succinyl-CoA [outside] (rxn31552; gapfilling)
Acetyl adenylate [inside] <=> Acetyl adenylate [outside] (rxn31554; gapfilling)
D-Ribulose 1,5-bisphosphate [inside] <=> D-Ribulose 1,5-bisphosphate [outside] (rxn31561; gapfilling)
Palmitoyl-CoA [inside] <=> Palmitoyl-CoA [outside] (rxn31566; gapfilling)
Acetoacetyl-CoA [inside] <=> Acetoacetyl-CoA [outside] (rxn31567; gapfilling)
(S)-3-Hydroxybutyryl-CoA [inside] <=> (S)-3-Hydroxybutyryl-CoA [outside] (rxn31569; gapfilling)
FADH2 [inside] <=> FADH2 [outside] (rxn31570; gapfilling)
Myristoyl-CoA [inside] <=> Myristoyl-CoA [outside] (rxn31571; gapfilling)
(2E)-Dodecenoyl-CoA [inside] <=> (2E)-Dodecenoyl-CoA [outside] (rxn31572; gapfilling)
(S)-3-Hydroxyhexadecanoyl-CoA [inside] <=> (S)-3-Hydroxyhexadecanoyl-CoA [outside] (rxn31573; gapfilling)
3-Oxopalmitoyl-CoA [inside] <=> 3-Oxopalmitoyl-CoA [outside] (rxn31574; gapfilling)
(S)-3-Hydroxytetradecanoyl-CoA [inside] <=> (S)-3-Hydroxytetradecanoyl-CoA [outside] (rxn31575; gapfilling)
(S)-3-Hydroxydodecanoyl-CoA [inside] <=> (S)-3-Hydroxydodecanoyl-CoA [outside] (rxn31576; gapfilling)
(S)-Hydroxydecanoyl-CoA [inside] <=> (S)-Hydroxydecanoyl-CoA [outside] (rxn31577; gapfilling)
(S)-Hydroxyoctanoyl-CoA [inside] <=> (S)-Hydroxyoctanoyl-CoA [outside] (rxn31578; gapfilling)
(S)-Hydroxyhexanoyl-CoA [inside] <=> (S)-Hydroxyhexanoyl-CoA [outside] (rxn31579; gapfilling)
(2E)-Hexenoyl-CoA [inside] <=> (2E)-Hexenoyl-CoA [outside] (rxn31580; gapfilling)
(2E)-Tetradecenoyl-CoA [inside] <=> (2E)-Tetradecenoyl-CoA [outside] (rxn31581; gapfilling)
(2E)-Decenoyl-CoA [inside] <=> (2E)-Decenoyl-CoA [outside] (rxn31582; gapfilling)
(2E)-Octenoyl-CoA [inside] <=> (2E)-Octenoyl-CoA [outside] (rxn31583; gapfilling)
Butyryl-CoA [inside] <=> Butyryl-CoA [outside] (rxn31602; gapfilling)
Lauroyl-CoA [inside] <=> Lauroyl-CoA [outside] (rxn31603; gapfilling)
Octanoyl-CoA [inside] <=> Octanoyl-CoA [outside] (rxn31604; gapfilling)
Hexanoyl-CoA [inside] <=> Hexanoyl-CoA [outside] (rxn31605; gapfilling)
Decanoyl-CoA [inside] <=> Decanoyl-CoA [outside] (rxn31606; gapfilling)
Starch [inside] <=> C00369_biomass [outside] (rxn31640; gapfilling)
Ferrocytochrome b5 [inside] <=> Ferrocytochrome b5 [outside] (rxn31752; gapfilling)
Methanamine [inside] <=> Methanamine [outside] (rxn31759; gapfilling)
3-(2-propenoic acid)-4,6-hydroxy cyclohexa-2,5-dienone [inside] <=> 3-(2-propenoic acid)-4,6-hydroxy cyclohexa-2,5-dienone [outside] (rxn31764; gapfilling)
Vitamin E [inside] <=> Vitamin E [outside] (rxn31770; gapfilling)
2-Aceto-2-hydroxybutanoate [inside] <=> 2-Aceto-2-hydroxybutanoate [outside] (rxn31788; gapfilling)
Carbamate [inside] <=> Carbamate [outside] (rxn31793; gapfilling)
4-hydroxyproline [inside] <=> 4-hydroxyproline [outside] (rxn31794; gapfilling)
OPC4-CoA [inside] <=> OPC4-CoA [outside] (rxn31804; gapfilling)
L-Glutamyl-tRNA-Glu [inside] <=> L-Glutamyl-tRNA-Glu [outside] (rxn31805; gapfilling)
L-Galactono-1,4-lactone [inside] <=> L-Galactono-1,4-lactone [outside] (rxn31818; gapfilling)
IAA-Ala [inside] <=> IAA-Ala [outside] (rxn31819; gapfilling)
10-Formyltetrahydrofolate [inside] <=> 10-Formyltetrahydrofolate [outside] (rxn31828; gapfilling)
Prostaglandin H2 [inside] <=> Prostaglandin H2 [outside] (rxn31829; gapfilling)
Dinoprostone [inside] <=> Dinoprostone [outside] (rxn31830; gapfilling)
Prostaglandin D2 [inside] <=> Prostaglandin D2 [outside] (rxn31832; gapfilling)
Naphthyl-2-methyl-succinyl-CoA [inside] <=> Naphthyl-2-methyl-succinyl-CoA [outside] (rxn31843; gapfilling)
2,3-Dihydroxy-isovalerate [inside] <=> 2,3-Dihydroxy-isovalerate [outside] (rxn31849; gapfilling)
N-Succinyl-L-glutamate 5-semialdehyde [inside] <=> N-Succinyl-L-glutamate 5-semialdehyde [outside] (rxn31852; gapfilling)
CDPethanolamine [inside] <=> CDPethanolamine [outside] (rxn31874; gapfilling)
Sphinganine [inside] <=> Sphinganine [outside] (rxn31884; gapfilling)
Succinylbenzoyl-CoA [inside] <=> Succinylbenzoyl-CoA [outside] (rxn31897; gapfilling)
2-hydroxybenzoyl-CoA [inside] <=> 2-hydroxybenzoyl-CoA [outside] (rxn31898; gapfilling)
1-18:1-2-16:0-digalactosyldiacylglycerol [inside] <=> 1-18:1-2-16:0-digalactosyldiacylglycerol [outside] (rxn31909; gapfilling)
(2E)-Hexadecenoyl-CoA [inside] <=> (2E)-Hexadecenoyl-CoA [outside] (rxn31916; gapfilling)
Thiamine phosphate [inside] <=> Thiamine phosphate [outside] (rxn31927; gapfilling)
L-3-Cyanoalanine [inside] <=> L-3-Cyanoalanine [outside] (rxn31937; gapfilling)
N-Acetylputrescine [inside] <=> N-Acetylputrescine [outside] (rxn31941; gapfilling)
OPC4-trans-2-enoyl-CoA [inside] <=> OPC4-trans-2-enoyl-CoA [outside] (rxn31943; gapfilling)
FMN [inside] <=> FMN [outside] (rxn31949; gapfilling)
OPC6-CoA [inside] <=> OPC6-CoA [outside] (rxn31967; gapfilling)
Reduced electron-transferring flavoprotein [inside] <=> Reduced electron-transferring flavoprotein [outside] (rxn31969; gapfilling)
Imidazolone acetate [inside] <=> Imidazolone acetate [outside] (rxn31989; gapfilling)
beta-Carotene [inside] <=> beta-Carotene [outside] (rxn31999; gapfilling)
Reduced rubredoxin [inside] <=> Reduced rubredoxin [outside] (rxn32000; gapfilling)
Tryptamine [inside] <=> Tryptamine [outside] (rxn32033; gapfilling)
Sphingoid [inside] <=> Sphingoid [outside] (rxn32034; gapfilling)
Pyridoxine phosphate [inside] <=> Pyridoxine phosphate [outside] (rxn32037; gapfilling)
IAA-Leu [inside] <=> IAA-Leu [outside] (rxn32046; gapfilling)
3-Dehydroteasterone [inside] <=> 3-Dehydroteasterone [outside] (rxn32059; gapfilling)
1-(9Z,12Z-octadecadienoyl)-2-hexadecanoyl-3-O-beta-D-galactosyl-sn-glycerol [inside] <=> 1-(9Z,12Z-octadecadienoyl)-2-hexadecanoyl-3-O-beta-D-galactosyl-sn-glycerol [outside] (rxn32061; gapfilling)
H+ [outside] + SALC [inside] <=> H+ [inside] + SALC [outside] (rxn32067; gapfilling)
6-Deoxoteasterone [inside] <=> 6-Deoxoteasterone [outside] (rxn32075; gapfilling)
cis-2-Methylaconitate [inside] <=> cis-2-Methylaconitate [outside] (rxn32077; gapfilling)
N2-Succinyl-L-arginine [inside] <=> N2-Succinyl-L-arginine [outside] (rxn32080; gapfilling)
tRNA-Glu [inside] <=> tRNA-Glu [outside] (rxn32082; gapfilling)
Terephthalate [inside] <=> Terephthalate [outside] (rxn32096; gapfilling)
D-Xylulose5-phosphate [inside] <=> D-Xylulose5-phosphate [outside] (rxn32097; gapfilling)
Reducedferredoxin [inside] <=> Reducedferredoxin [outside] (rxn32106; gapfilling)
L-Fucose 1-phosphate [inside] <=> L-Fucose 1-phosphate [outside] (rxn32115; gapfilling)
L-erythro-4-Hydroxyglutamate [inside] <=> L-erythro-4-Hydroxyglutamate [outside] (rxn32134; gapfilling)
Inositol 1,2,3,5,6-pentakisphosphate [inside] <=> Inositol 1,2,3,5,6-pentakisphosphate [outside] (rxn32135; gapfilling)
Selenide [inside] <=> Selenide [outside] (rxn32137; gapfilling)
Tretin M [inside] <=> Tretin M [outside] (rxn32151; gapfilling)
1D-myo-inositol (1,2,3,5,6) pentakisphosphate [inside] <=> 1D-myo-inositol (1,2,3,5,6) pentakisphosphate [outside] (rxn32162; gapfilling)
Oxidized-Flavoproteins [inside] <=> Oxidized-Flavoproteins [outside] (rxn32169; gapfilling)
1-Alkenyl-2-acylglycerol [inside] <=> 1-Alkenyl-2-acylglycerol [outside] (rxn32172; gapfilling)
Cytochromes-C-Oxidized [inside] <=> Cytochromes-C-Oxidized [outside] (rxn32182; gapfilling)
Androstenedione [inside] <=> Androstenedione [outside] (rxn32183; gapfilling)
6-Deoxocathasterone [inside] <=> 6-Deoxocathasterone [outside] (rxn32184; gapfilling)
L-PHOSPHATIDATE [inside] <=> L-PHOSPHATIDATE [outside] (rxn32214; gapfilling)
Protein C-terminal S-farnesyl-L-cysteine [inside] <=> Protein C-terminal S-farnesyl-L-cysteine [outside] (rxn32217; gapfilling)
Phosphate [outside] + alpha-D-Glucose 6-phosphate [inside] <=> Phosphate [inside] + alpha-D-Glucose 6-phosphate [outside] (rxn32224; gapfilling)
1-(9Z-octadecenoyl)-2-(7Z,10Z-hexadecadienoyl)-3-O-beta-D-galactosyl-sn-glycerol [inside] <=> 1-(9Z-octadecenoyl)-2-(7Z,10Z-hexadecadienoyl)-3-O-beta-D-galactosyl-sn-glycerol [outside] (rxn32240; gapfilling)
Phosphodimethylethanolamine [inside] <=> Phosphodimethylethanolamine [outside] (rxn32250; gapfilling)
Sedoheptulose 1,7-bisphosphate [inside] <=> Sedoheptulose 1,7-bisphosphate [outside] (rxn32263; gapfilling)
1-18:3-2-16:0-digalactosyldiacylglycerol [inside] <=> 1-18:3-2-16:0-digalactosyldiacylglycerol [outside] (rxn32274; gapfilling)
2-Acetamido-5-oxopentanoate [inside] <=> 2-Acetamido-5-oxopentanoate [outside] (rxn32284; gapfilling)
5-Hydroxyferulate [inside] <=> 5-Hydroxyferulate [outside] (rxn32302; gapfilling)
N-Acetyl-D-glucosamine 6-phosphate [inside] <=> N-Acetyl-D-glucosamine 6-phosphate [outside] (rxn32306; gapfilling)
L-4-Hydroxyglutamatesemialdehyde [inside] <=> L-4-Hydroxyglutamatesemialdehyde [outside] (rxn32313; gapfilling)
S-Adenosylmethioninamine [inside] <=> S-Adenosylmethioninamine [outside] (rxn32317; gapfilling)
GAR [inside] <=> GAR [outside] (rxn32322; gapfilling)
2-trans-Hexadecenal [inside] <=> 2-trans-Hexadecenal [outside] (rxn32340; gapfilling)
2-Oxoglutaramate [inside] <=> 2-Oxoglutaramate [outside] (rxn32346; gapfilling)
dTDP-4-oxo-L-rhamnose [inside] <=> dTDP-4-oxo-L-rhamnose [outside] (rxn32353; gapfilling)
3-Hydroxyisobutyryl-CoA [inside] <=> 3-Hydroxyisobutyryl-CoA [outside] (rxn32354; gapfilling)
Aniline [inside] <=> Aniline [outside] (rxn32360; gapfilling)
beta-Tocopherol [inside] <=> beta-Tocopherol [outside] (rxn32366; gapfilling)
1-(9Z,12Z,15Z-octadecatrienoyl)-2-(7Z-hexadecenoyl)-3-O-beta-D-galactosyl-sn-glycerol [inside] <=> 1-(9Z,12Z,15Z-octadecatrienoyl)-2-(7Z-hexadecenoyl)-3-O-beta-D-galactosyl-sn-glycerol [outside] (rxn32373; gapfilling)
2-Polyprenyl-6-methoxyphenol [inside] <=> 2-Polyprenyl-6-methoxyphenol [outside] (rxn32392; gapfilling)
2,4,6-Trihydroxybenzophenone [inside] <=> 2,4,6-Trihydroxybenzophenone [outside] (rxn32403; gapfilling)
1,2-Diacyl-sn-glycerol [inside] <=> 1,2-Diacyl-sn-glycerol [outside] (rxn32410; gapfilling)
1,2-Dihydronaphthalene-1,2-diol [inside] <=> 1,2-Dihydronaphthalene-1,2-diol [outside] (rxn32429; gapfilling)
Acrylate [inside] <=> Acrylate [outside] (rxn32437; gapfilling)
Oxidized-hemoproteins [inside] <=> Oxidized-hemoproteins [outside] (rxn32439; gapfilling)
Methylmalonate [inside] <=> Methylmalonate [outside] (rxn32445; gapfilling)
SHCHC [inside] <=> SHCHC [outside] (rxn32465; gapfilling)
trans-lycopene [inside] <=> trans-lycopene [outside] (rxn32472; gapfilling)
3-Hydroxybenzoate [inside] <=> 3-Hydroxybenzoate [outside] (rxn32474; gapfilling)
C25-Allenic-apo-aldehyde [inside] <=> C25-Allenic-apo-aldehyde [outside] (rxn32476; gapfilling)
(22R,23R)-22,23-Dihydroxy-campest-4-en-3-one [inside] <=> (22R,23R)-22,23-Dihydroxy-campest-4-en-3-one [outside] (rxn32489; gapfilling)
5-Formyluracil [inside] <=> 5-Formyluracil [outside] (rxn32495; gapfilling)
IAA methyl ester [inside] <=> IAA methyl ester [outside] (rxn32498; gapfilling)
L-Glutamate [outside] + L-Proline [inside] <=> L-Glutamate [inside] + L-Proline [outside] (rxn32502; gapfilling)
3-Oxopropanoate [inside] <=> 3-Oxopropanoate [outside] (rxn32503; gapfilling)
Ferulaldehyde [inside] <=> Ferulaldehyde [outside] (rxn32505; gapfilling)
(S)-2-Acetolactate [inside] <=> (S)-2-Acetolactate [outside] (rxn32510; gapfilling)
Oleoyl-CoA [inside] <=> Oleoyl-CoA [outside] (rxn32522; gapfilling)
Sedoheptulose7-phosphate [inside] <=> Sedoheptulose7-phosphate [outside] (rxn32530; gapfilling)
Plasmenylethanolamine [inside] <=> Plasmenylethanolamine [outside] (rxn32537; gapfilling)
Lecithin [inside] <=> Lecithin [outside] (rxn32547; gapfilling)
1-(9Z-octadecenoyl)-2-(7Z,10Z,13Z-hexadecatrienoyl)-3-O-beta-D-galactosyl-sn-glycerol [inside] <=> 1-(9Z-octadecenoyl)-2-(7Z,10Z,13Z-hexadecatrienoyl)-3-O-beta-D-galactosyl-sn-glycerol [outside] (rxn32563; gapfilling)
Propionyl-CoA [inside] <=> Propionyl-CoA [outside] (rxn32564; gapfilling)
Chorismate [inside] <=> Chorismate [outside] (rxn32592; gapfilling)
5-Hydroxy-2-oxo-4-ureido-2,5-dihydro-1H-imidazole-5-carboxylate [inside] <=> 5-Hydroxy-2-oxo-4-ureido-2,5-dihydro-1H-imidazole-5-carboxylate [outside] (rxn32610; gapfilling)
3-Oxohexanoyl-CoA [inside] <=> 3-Oxohexanoyl-CoA [outside] (rxn32618; gapfilling)
Reduced-hemoproteins [inside] <=> Reduced-hemoproteins [outside] (rxn32627; gapfilling)
5-Formyltetrahydrofolate [inside] <=> 5-Formyltetrahydrofolate [outside] (rxn32628; gapfilling)
Protein C-terminal S-farnesyl-L-cysteine methyl ester [inside] <=> Protein C-terminal S-farnesyl-L-cysteine methyl ester [outside] (rxn32639; gapfilling)
Caffeyl aldehyde [inside] <=> Caffeyl aldehyde [outside] (rxn32650; gapfilling)
3-phosphoadenylylsulfate [inside] <=> 3-phosphoadenylylsulfate [outside] (rxn32662; gapfilling)
5-O--1-Carboxyvinyl-3-phosphoshikimate [inside] <=> 5-O--1-Carboxyvinyl-3-phosphoshikimate [outside] (rxn32664; gapfilling)
Linoleoyl-CoA [inside] <=> Linoleoyl-CoA [outside] (rxn32669; gapfilling)
Oxidized-Ferroproteins [inside] <=> Oxidized-Ferroproteins [outside] (rxn32681; gapfilling)
Methacrylyl-CoA [inside] <=> Methacrylyl-CoA [outside] (rxn32689; gapfilling)
OPC8-3-ketoacyl-CoA [inside] <=> OPC8-3-ketoacyl-CoA [outside] (rxn32691; gapfilling)
GDP-L-fucose [inside] <=> GDP-L-fucose [outside] (rxn32707; gapfilling)
Geranylgeranyl diphosphate [inside] <=> Geranylgeranyl diphosphate [outside] (rxn32719; gapfilling)
2-Hydroxyethyl-ThPP [inside] <=> 2-Hydroxyethyl-ThPP [outside] (rxn32729; gapfilling)
(2E)-Hexadecenoyl-[acp] [inside] <=> (2E)-Hexadecenoyl-[acp] [outside] (rxn32732; gapfilling)
OPC6-3-ketoacyl-CoA [inside] <=> OPC6-3-ketoacyl-CoA [outside] (rxn32741; gapfilling)
L-Aspartate4-semialdehyde [inside] <=> L-Aspartate4-semialdehyde [outside] (rxn32742; gapfilling)
1-(9Z-octadecenoyl)-2-hexadecanoyl-3-O-beta-D-galactosyl-sn-glycerol [inside] <=> 1-(9Z-octadecenoyl)-2-hexadecanoyl-3-O-beta-D-galactosyl-sn-glycerol [outside] (rxn32763; gapfilling)
6-Phosphosucrose [inside] <=> 6-Phosphosucrose [outside] (rxn32764; gapfilling)
e- [inside] <=> e- [outside] (rxn32771; gapfilling)
6-Phospho-D-gluconate [inside] <=> 6-Phospho-D-gluconate [outside] (rxn32772; gapfilling)
1-Alkyl-sn-glycero-3-phosphocholine [inside] <=> 1-Alkyl-sn-glycero-3-phosphocholine [outside] (rxn32783; gapfilling)
1-18:2-2-16:0-digalactosyldiacylglycerol [inside] <=> 1-18:2-2-16:0-digalactosyldiacylglycerol [outside] (rxn32784; gapfilling)
5-Hydroxyisourate [inside] <=> 5-Hydroxyisourate [outside] (rxn32811; gapfilling)
N6-Dimethylallyladenine [inside] <=> N6-Dimethylallyladenine [outside] (rxn32832; gapfilling)
Phosphocholine [inside] <=> Phosphocholine [outside] (rxn32846; gapfilling)
OPC4-3-ketoacyl-CoA [inside] <=> OPC4-3-ketoacyl-CoA [outside] (rxn32890; gapfilling)
5-Hydroxymethyluracil [inside] <=> 5-Hydroxymethyluracil [outside] (rxn32892; gapfilling)
Dimethylacryloyl-CoA [inside] <=> Dimethylacryloyl-CoA [outside] (rxn32894; gapfilling)
PGF2a [inside] <=> PGF2a [outside] (rxn32895; gapfilling)
CPD-171 [inside] <=> CPD-171 [outside] (rxn32904; gapfilling)
3-Methylglutaconyl-CoA [inside] <=> 3-Methylglutaconyl-CoA [outside] (rxn32905; gapfilling)
Aminoacetone [inside] <=> Aminoacetone [outside] (rxn32908; gapfilling)
3-Hydroxyanthranilate [inside] <=> 3-Hydroxyanthranilate [outside] (rxn32916; gapfilling)
Provitamin D3 [inside] <=> Provitamin D3 [outside] (rxn32922; gapfilling)
1-(9Z,12Z-octadecadienoyl)-2-(7Z-hexadecenoyl)-3-O-beta-D-galactosyl-sn-glycerol [inside] <=> 1-(9Z,12Z-octadecadienoyl)-2-(7Z-hexadecenoyl)-3-O-beta-D-galactosyl-sn-glycerol [outside] (rxn32925; gapfilling)
1,4-Dihydroxy-2-naphthoyl-CoA [inside] <=> 1,4-Dihydroxy-2-naphthoyl-CoA [outside] (rxn32930; gapfilling)
Phosphatidylinositol-4,5-bisphosphate [inside] <=> Phosphatidylinositol-4,5-bisphosphate [outside] (rxn32948; gapfilling)
Ubiquinone-8 [inside] <=> Ubiquinone-8 [outside] (rxn32949; gapfilling)
3'-Phosphoadenylylselenate [inside] <=> 3'-Phosphoadenylylselenate [outside] (rxn32957; gapfilling)
Phosphatidylinositol-3,4,5-trisphosphate [inside] <=> Phosphatidylinositol-3,4,5-trisphosphate [outside] (rxn32958; gapfilling)
3-Dehydro-6-deoxoteasterone [inside] <=> 3-Dehydro-6-deoxoteasterone [outside] (rxn32959; gapfilling)
Inositol 1,3,4,5-tetrakisphosphate [inside] <=> Inositol 1,3,4,5-tetrakisphosphate [outside] (rxn32963; gapfilling)
Arachidonyl-CoA [inside] <=> Arachidonyl-CoA [outside] (rxn32964; gapfilling)
Dolichyl beta-D-glucosyl phosphate [inside] <=> Dolichyl beta-D-glucosyl phosphate [outside] (rxn32965; gapfilling)
Naphthyl-2-oxomethyl-succinyl-CoA [inside] <=> Naphthyl-2-oxomethyl-succinyl-CoA [outside] (rxn32976; gapfilling)
Selenite [inside] <=> Selenite [outside] (rxn32983; gapfilling)
L-Galactose [inside] <=> L-Galactose [outside] (rxn32986; gapfilling)
3-Sulfinoalanine [inside] <=> 3-Sulfinoalanine [outside] (rxn32994; gapfilling)
Mercaptopyruvate [inside] <=> Mercaptopyruvate [outside] (rxn32999; gapfilling)
Cerebroside [inside] <=> Cerebroside [outside] (rxn33002; gapfilling)
gamma-Carotene [inside] <=> gamma-Carotene [outside] (rxn33009; gapfilling)
(CH3)2NH [inside] <=> (CH3)2NH [outside] (rxn33011; gapfilling)
S-Formylglutathione [inside] <=> S-Formylglutathione [outside] (rxn33017; gapfilling)
1-O-Sinapoyl-beta-D-glucose [inside] <=> 1-O-Sinapoyl-beta-D-glucose [outside] (rxn33020; gapfilling)
KDO [inside] <=> KDO [outside] (rxn33022; gapfilling)
Benzyl cyanide [inside] <=> Benzyl cyanide [outside] (rxn33026; gapfilling)
5,7,24(28)-Ergostatrienol [inside] <=> 5,7,24(28)-Ergostatrienol [outside] (rxn33030; gapfilling)
Phosphatidyl-N-dimethylethanolamine [inside] <=> Phosphatidyl-N-dimethylethanolamine [outside] (rxn33048; gapfilling)
Tiglyl-CoA [inside] <=> Tiglyl-CoA [outside] (rxn33056; gapfilling)
Hexadecanal [inside] <=> Hexadecanal [outside] (rxn33089; gapfilling)
(E)-geranyl phosphate [inside] <=> (E)-geranyl phosphate [outside] (rxn33100; gapfilling)
dTDP-4-oxo-6-deoxy-D-glucose [inside] <=> dTDP-4-oxo-6-deoxy-D-glucose [outside] (rxn33101; gapfilling)
Inositol 4-phosphate [inside] <=> Inositol 4-phosphate [outside] (rxn33102; gapfilling)
2'-Hydroxyferulic acid [inside] <=> 2'-Hydroxyferulic acid [outside] (rxn33107; gapfilling)
3-Methylbut-2-enal [inside] <=> 3-Methylbut-2-enal [outside] (rxn33112; gapfilling)
Testosterone [inside] <=> Testosterone [outside] (rxn33121; gapfilling)
5-O-Caffeoylshikimic acid [inside] <=> 5-O-Caffeoylshikimic acid [outside] (rxn33126; gapfilling)
2-hydroxy-2-methylbutyronitrile [inside] <=> 2-hydroxy-2-methylbutyronitrile [outside] (rxn33153; gapfilling)
3-Hydroxyisobutyrate [inside] <=> 3-Hydroxyisobutyrate [outside] (rxn33156; gapfilling)
galacturonate [inside] <=> galacturonate [outside] (rxn33158; gapfilling)
Retinol [inside] <=> Retinol [outside] (rxn33167; gapfilling)
Selenocystathionine [inside] <=> Selenocystathionine [outside] (rxn33198; gapfilling)
4-Phospho-L-aspartate [inside] <=> 4-Phospho-L-aspartate [outside] (rxn33202; gapfilling)
p-Coumaraldehyde [inside] <=> p-Coumaraldehyde [outside] (rxn33204; gapfilling)
O-Phospho-L-homoserine [inside] <=> O-Phospho-L-homoserine [outside] (rxn33214; gapfilling)
Dehydroascorbate [inside] <=> Dehydroascorbate [outside] (rxn33215; gapfilling)
Oxidizedferredoxin [inside] <=> Oxidizedferredoxin [outside] (rxn33219; gapfilling)
L-Cysteate [inside] <=> L-Cysteate [outside] (rxn33226; gapfilling)
2-Hydroxy-3-keto-5-methylthiopentenyl-1-phosphate [inside] <=> 2-Hydroxy-3-keto-5-methylthiopentenyl-1-phosphate [outside] (rxn33236; gapfilling)
O-Acetyl-L-homoserine [inside] <=> O-Acetyl-L-homoserine [outside] (rxn33254; gapfilling)
2-Methylbutyryl-CoA [inside] <=> 2-Methylbutyryl-CoA [outside] (rxn33257; gapfilling)
Pyridoxamine phosphate [inside] <=> Pyridoxamine phosphate [outside] (rxn33278; gapfilling)
Arachidonate [inside] <=> Arachidonate [outside] (rxn33309; gapfilling)
Glutaconyl-1-CoA [inside] <=> Glutaconyl-1-CoA [outside] (rxn33326; gapfilling)
3-Indoleacetonitrile [inside] <=> 3-Indoleacetonitrile [outside] (rxn33336; gapfilling)
Naphthalene-1,4-diol [inside] <=> Naphthalene-1,4-diol [outside] (rxn33344; gapfilling)
3-Oxodecanoyl-CoA [inside] <=> 3-Oxodecanoyl-CoA [outside] (rxn33358; gapfilling)
3-Polyprenyl-4-hydroxy-5-methoxybenzoate [inside] <=> 3-Polyprenyl-4-hydroxy-5-methoxybenzoate [outside] (rxn33362; gapfilling)
3-Phosphonooxypyruvate [inside] <=> 3-Phosphonooxypyruvate [outside] (rxn33366; gapfilling)
Inositol 3,4,5,6-tetrakisphosphate [inside] <=> Inositol 3,4,5,6-tetrakisphosphate [outside] (rxn33369; gapfilling)
Ferricytochrome b5 [inside] <=> Ferricytochrome b5 [outside] (rxn33371; gapfilling)
3-Hydroxy-L-1-pyrroline-5-carboxylate [inside] <=> 3-Hydroxy-L-1-pyrroline-5-carboxylate [outside] (rxn33379; gapfilling)
Homocysteine [inside] <=> Homocysteine [outside] (rxn33393; gapfilling)
Oxidized rubredoxin [inside] <=> Oxidized rubredoxin [outside] (rxn33421; gapfilling)
Reduced-Ferroproteins [inside] <=> Reduced-Ferroproteins [outside] (rxn33422; gapfilling)
2-methyl-3-hydroxy-butyryl-CoA [inside] <=> 2-methyl-3-hydroxy-butyryl-CoA [outside] (rxn33457; gapfilling)
1,3-diphosphateglycerate [inside] <=> 1,3-diphosphateglycerate [outside] (rxn33459; gapfilling)
S-(Hydroxymethyl)glutathione [inside] <=> S-(Hydroxymethyl)glutathione [outside] (rxn33460; gapfilling)
1-Phospho-alpha-D-glucuronate [inside] <=> 1-Phospho-alpha-D-glucuronate [outside] (rxn33466; gapfilling)
3-Hydroxypropanoyl-CoA [inside] <=> 3-Hydroxypropanoyl-CoA [outside] (rxn33473; gapfilling)
3-Indoleacetaldoxime [inside] <=> 3-Indoleacetaldoxime [outside] (rxn33482; gapfilling)
Linoleate [inside] <=> Linoleate [outside] (rxn33504; gapfilling)
(2Z)-3-(3,4-dihydroxyphenyl)prop-2-enoic acid [inside] <=> (2Z)-3-(3,4-dihydroxyphenyl)prop-2-enoic acid [outside] (rxn33510; gapfilling)
3-Oxo-2-methylpropanoate [inside] <=> 3-Oxo-2-methylpropanoate [outside] (rxn33511; gapfilling)
Isopentenyl adenosine [inside] <=> Isopentenyl adenosine [outside] (rxn33521; gapfilling)
Indolylmethylthiohydroximate [inside] <=> Indolylmethylthiohydroximate [outside] (rxn33523; gapfilling)
Cytochrome c2+ [inside] <=> Cytochrome c2+ [outside] (rxn33525; gapfilling)
AIR [inside] <=> AIR [outside] (rxn33535; gapfilling)
Nitrobenzol [inside] <=> Nitrobenzol [outside] (rxn33545; gapfilling)
UDP-L-arabinose [inside] <=> UDP-L-arabinose [outside] (rxn33555; gapfilling)
Desmosterol [inside] <=> Desmosterol [outside] (rxn33561; gapfilling)
N-acetyl-glucosamine-1-phosphate [inside] <=> N-acetyl-glucosamine-1-phosphate [outside] (rxn33562; gapfilling)
Selenohomocysteine [inside] <=> Selenohomocysteine [outside] (rxn33565; gapfilling)
2-Acetyl-1-alkyl-sn-glycero-3-phosphocholine [inside] <=> 2-Acetyl-1-alkyl-sn-glycero-3-phosphocholine [outside] (rxn33578; gapfilling)
Phosphatidylinositol 4-phosphate [inside] <=> Phosphatidylinositol 4-phosphate [outside] (rxn33579; gapfilling)
L-Dopa [inside] <=> L-Dopa [outside] (rxn33596; gapfilling)
Digalactosylceramide [inside] <=> Digalactosylceramide [outside] (rxn33599; gapfilling)
N-methyl-beta-alanine [inside] <=> N-methyl-beta-alanine [outside] (rxn33601; gapfilling)
Hydroxypyruvate [inside] <=> Hydroxypyruvate [outside] (rxn33611; gapfilling)
indol-3-ylacetothiohydroxamate-O-sulfonate [inside] <=> indol-3-ylacetothiohydroxamate-O-sulfonate [outside] (rxn33625; gapfilling)
2-Octaprenyl-3-methyl-5-hydroxy-6-methoxy-1,4-benzoquinone [inside] <=> 2-Octaprenyl-3-methyl-5-hydroxy-6-methoxy-1,4-benzoquinone [outside] (rxn33627; gapfilling)
2-Acyl-1-(1-alkenyl)-sn-glycero-3-phosphate [inside] <=> 2-Acyl-1-(1-alkenyl)-sn-glycero-3-phosphate [outside] (rxn33634; gapfilling)
DL-Glutamate [inside] <=> DL-Glutamate [outside] (rxn33640; gapfilling)
Farnesylfarnesylgeraniol [inside] <=> Farnesylfarnesylgeraniol [outside] (rxn33646; gapfilling)
Pyridoxal phosphate [inside] <=> Pyridoxal phosphate [outside] (rxn33648; gapfilling)
3-Oxotetradecanoyl-CoA [inside] <=> 3-Oxotetradecanoyl-CoA [outside] (rxn33655; gapfilling)
Methyl salicylate [inside] <=> Methyl salicylate [outside] (rxn33676; gapfilling)
Campest-4-en-3-one [inside] <=> Campest-4-en-3-one [outside] (rxn33677; gapfilling)
Vinyl cyanide [inside] <=> Vinyl cyanide [outside] (rxn33678; gapfilling)
2,3-Dihydroxy-3-methylvalerate [inside] <=> 2,3-Dihydroxy-3-methylvalerate [outside] (rxn33687; gapfilling)
Phosphoethanolamine [inside] <=> Phosphoethanolamine [outside] (rxn33689; gapfilling)
5alpha-cholesta-8,24-dien-3-one [inside] <=> 5alpha-cholesta-8,24-dien-3-one [outside] (rxn33719; gapfilling)
3-Oxododecanoyl-CoA [inside] <=> 3-Oxododecanoyl-CoA [outside] (rxn33727; gapfilling)
Thiamin triphosphate [inside] <=> Thiamin triphosphate [outside] (rxn33743; gapfilling)
2-Oxopropanal [inside] <=> 2-Oxopropanal [outside] (rxn33744; gapfilling)
3-Aminopropanal [inside] <=> 3-Aminopropanal [outside] (rxn33749; gapfilling)
3-Oxooctanoyl-CoA [inside] <=> 3-Oxooctanoyl-CoA [outside] (rxn33761; gapfilling)
L-Fuculose1-phosphate [inside] <=> L-Fuculose1-phosphate [outside] (rxn33774; gapfilling)
Cellulose [inside] <=> Cellulose [outside] (rxn33802; gapfilling)
1-(9Z,12Z,15Z-octadecatrienoyl)-2-hexadecanoyl-3-O-beta-D-galactosyl-sn-glycerol [inside] <=> 1-(9Z,12Z,15Z-octadecatrienoyl)-2-hexadecanoyl-3-O-beta-D-galactosyl-sn-glycerol [outside] (rxn33804; gapfilling)
CoproporphyrinogenIII [inside] <=> CoproporphyrinogenIII [outside] (rxn33815; gapfilling)
3-Hydroxybenzyl alcohol [inside] <=> 3-Hydroxybenzyl alcohol [outside] (rxn33821; gapfilling)
D-Ribulose5-phosphate [inside] <=> D-Ribulose5-phosphate [outside] (rxn33829; gapfilling)
ATP [inside] + CoA [inside] + Acetate [inside] => PPi [inside] + AMP [outside] + Acetyl-CoA [inside] (rxn33879; gapfilling)
NADPH [inside] + 0.5 O2 [inside] + H+ [inside] => H2O [inside] + NADP [inside] + 4 hn [outside] (rxn33886; gapfilling)
8 ATP [outside] + 16 NADPH [outside] + 9 Acetyl-CoA [outside] + 16 H+ [outside] => 7 H2O [inside] + 16 NADP [outside] + 8 ADP [inside] + 8 Phosphate [outside] + 9 CoA [outside] + 18 Carbon Fatty Acid Chain [outside] (rxn33896; gapfilling)